MNXR186812: reaction in the MetaNetX namespace

Reaction: leukotriene B4 (MNXM1368516) + Reduced flavin (MNXM728242) + O2 (MNXM735438) = 20-hydroxy-leukotriene B4 (MNXM727151) + Flavin (MNXM729101) + H2O (WATER)
Not balanced or not checked.
Compounds:
- leukotriene B4 (MNXM1368516; chebi:57461), C20H31O4, charge -1, SMILES CCCCC/C=C\C[C@@H](O)/C=C/C=C/C=C\[C@@H](O)CCCC(=O)[O-]
- Reduced flavin (MNXM728242; seedM:cpd21035), C12H11N4O2*, charge 0, SMILES [*]N1C2=CC(C)=C(C)C=C2NC2C(=O)NC(=O)N=C21
- O2 (MNXM735438; chebi:15379), O2, charge 0, SMILES O=O
- 20-hydroxy-leukotriene B4 (MNXM727151; chebi:57460), C20H31O5, charge -1, SMILES O=C([O-])CCC[C@H](O)/C=C\C=C\C=C\[C@H](O)C/C=C\CCCCCO
- Flavin (MNXM729101; seedM:cpd11630), C12H9N4O2*, charge 0, SMILES [*]N1C2=CC(C)=C(C)C=C2N=C2C(=O)NC(=O)N=C21
- H2O (WATER; mnx:WATER), H2O, charge 0, SMILES [H]O[H]

The same reaction in each source database:
- ModelSEED rxn46330: O2 + Leukotriene B4 + Reduced flavin = H2O + H+ + 20-OH-LTB4 + Flavin
